Pathway figure: Microarray and bioinformatics analysis of tendon fibroblasts treated with PRP or PPP
Paper: Platelet rich plasma activates pro-inflammatory signaling pathways and induces oxidative stress in tendon fibroblasts. Joshua L Hudgens, et al. Am J Sports Med. ;44(8):1931-1940. PMC4970921, F1
Candidate Homo sapiens genes, from OCR of the figure and alias matching: MSLN, MMP9, TGFB3, SERPINE2, MMP3, OGN, MMP13, OLFML2B, MMP10, LCN2, C3, TNN, PLSCR1, TLR2, SOD2, GADD45G, CEBPB, ERCC1, CCDC80, CRYAB
Candidate Mus musculus genes, from OCR of the figure and alias matching: Msln, Mmp9, Tgfb3, Serpine2, Mmp3, Ogn, Mmp13, Olfml2b, Mmp10, Lcn2, C3, Tnn, Plscr1, Tlr2, Cd24a, Sod2, Gadd45g, Cebpb, Ercc1, Nfkb2, Ccdc80, Cryab

Caption: Microarray and bioinformatics analysis of tendon fibroblasts treated with PRP or PPP. (A) Microarray analysis identified 3296 genes of 36685 that were significantly different (P<0.05) between PRP and PPP treated cells. Of the 3296 genes that were significantly different, 315 genes were greater than 1.5 fold upregulated and 460 genes were greater than 1.5 fold downregulated in PRP treated cells compared to PPP. (B) Ingenuity Pathway Analysis identified two pathways that were predicted to be highly activated in cells treated with PRP compared to PPP, the TNFα pathway (P=6.6×10−6) and the NFκB pathway (P=9.5×10−19). The merged pathways are presented.
